ion channel regulator
Organism: Homo sapiens
Source: OmniPath, functional category of intercellular communication

Members (3):
CLCA1, CLCA2, CLCA4